A KEGG ortholog group

Pathways
* Nucleocytoplasmic transport (map03013)
* Viral life cycle - HIV-1 (map03250)
* Amyotrophic lateral sclerosis (map05014)

Diseases
* Infection-induced acute encephalopathy (H02536)

Functional classification
* KEGG Orthology (KO) > Brite Hierarchies > Protein families: genetic information processing > Messenger RNA biogenesis
* KEGG Orthology (KO) > Brite Hierarchies > Protein families: genetic information processing > Chaperones and folding catalysts
* KEGG Orthology (KO) > Brite Hierarchies > Protein families: genetic information processing > Ubiquitin system
* Messenger RNA biogenesis > Eukaryotic type > mRNA surveillance and transport factors > Transport factors > Nuclear pore complex
* Chaperones and folding catalysts > Protein folding catalysts > Peptidyl prolyl isomerase > Cyclophilin
* Ubiquitin system > Ubiquitin ligases (E3) > UBL E3 ligases

Name of this ortholog: E3 SUMO-protein ligase RanBP2
KEGG ortholog K12172
Symbol: RANBP2, NUP358
EC: 2.3.2.-

Genes in model organisms
* Homo sapiens (human): RGPD4, RANBP2
* Mus musculus (house mouse): Ranbp2
* Drosophila melanogaster (fruit fly): Nup358
* Caenorhabditis elegans (nematode): npp-9
* Rattus norvegicus (rat): Ranbp2
* Danio rerio (zebrafish): ranbp2

Cross-references
* GO: 0019789 0031267
* TC: 1.I.1.1.3

References
* Forler D et al. RanBP2/Nup358 provides a major binding site for NXF1-p15 dimers at the nuclear pore complex and functions in nuclear mRNA export. Mol Cell Biol 24:1155-67 (2004) doi:10.1128/MCB.24.3.1155-1167.2004
* Kirsh O et al. The SUMO E3 ligase RanBP2 promotes modification of the HDAC4 deacetylase. EMBO J 21:2682-91 (2002) doi:10.1093/emboj/21.11.2682
* Wu J et al. Nup358, a cytoplasmically exposed nucleoporin with peptide repeats, Ran-GTP binding sites, zinc fingers, a cyclophilin A homologous domain, and a leucine-rich region. J Biol Chem 270:14209-13 (1995) PMID:7775481
